Mmp2-Timp2 complex
Rattus norvegicus, CORUM

Cell line: BN16 rat yolk sac cells
Purification: biophysical
Reference: PMID 28659595

Subunits (2):
- Mmp2 (matrix metallopeptidase 2): 72 kDa type IV collagenase
- Timp2 (TIMP metallopeptidase inhibitor 2): Metalloproteinase inhibitor 2
